pqr1
Schizosaccharomyces pombe, Gene Ontology annotations (PomBase)

Regulator gene: SPAC6B12.07c, ubiquitin-protein ligase E3

Targets (1):
- pho84 (SPBC8E4.01c), inorganic phosphate transporter: target of ubiquitin protein ligase activity, mutant phenotype, during or as part of regulation of phosphate transmembrane transport, PMID 34147496
